Dihydrotestosterone
Mesocricetus auratus, Comparative Toxicogenomics Database, MeSH D013196

Interactions in context:
- bicalutamide inhibits the reaction [Dihydrotestosterone results in decreased activity of LPO protein] (PMID 16469299)
- Cyproterone Acetate inhibits the reaction [Dihydrotestosterone results in decreased activity of LPO protein] (PMID 16469299)
- Dihydrotestosterone results in decreased expression of and results in decreased activity of LPO protein (PMID 16469299)
- Flutamide inhibits the reaction [Dihydrotestosterone results in decreased activity of LPO protein] (PMID 16469299)
